Type: synthetic organic, approved drug

Targets:
M1 receptor [CHRM1] (antagonist; pKi 9.3-9.8; human; PMID 11303071, 19653626)
M2 receptor [CHRM2] (antagonist; pKi 9.3-9.8; human; PMID 11303071, 19653626)
M3 receptor [CHRM3] (antagonist; pKi 9.3-9.8; human; PMID 11303071, 16847442, 19653626)
M4 receptor [CHRM4] (antagonist; pKi 9.2; human; PMID 11303071)
M5 receptor [CHRM5] (antagonist; pKi 8.8; human; PMID 11303071)

Ligand: ipratropium